Reaction: diphosphate + CO2 + hn + AMP = ATP + Watasenia luciferin + O2 + H2O
Not balanced or not checked.
Compounds:
- diphosphate (MNXM11; chebi:33019), HO7P2, charge -3, SMILES [H]OP(=O)([O-])OP(=O)([O-])[O-]
- CO2 (MNXM13; chebi:16526), CO2, charge 0, SMILES O=C=O
- hn (MNXM162292; keggC:C00205)
- AMP (MNXM728294; chebi:456215), C10H12N5O7P, charge -2, SMILES NC1=NC=NC2=C1N=CN2[C@@H]1O[C@H](COP(=O)([O-])[O-])[C@@H](O)[C@H]1O
- ATP (MNXM3; chebi:30616), C10H12N5O13P3, charge -4, SMILES NC1=NC=NC2=C1N=CN2[C@@H]1O[C@H](COP(=O)([O-])OP(=O)([O-])OP(=O)([O-])[O-])[C@@H](O)[C@H]1O
- Watasenia luciferin (MNXM4131; chebi:58229), C26H19N3O9S2, charge -2, SMILES O=C1C(CC2=CC=C(OS(=O)(=O)[O-])C=C2)=NC2=C(CC3=CC=CC=C3)NC(C3=CC=C(OS(=O)(=O)[O-])C=C3)=CN12
- O2 (MNXM735438; chebi:15379), O2, charge 0, SMILES O=O
- H2O (WATER; mnx:WATER), H2O, charge 0, SMILES [H]O[H]

The same reaction in each source database:
- ModelSEED: H2O + ATP + O2 + Watasenia luciferin = CO2 + PPi + AMP + H+ + hn

Names: Watasenia-luciferin 2-monooxygenase
EC numbers: 1.13.12.8 (Watasenia-luciferin 2-monooxygenase)
Source identifiers: ModelSEED rxn43875
MetaNetX MNXR185415
